A biochemical reaction

Equation:
Putrescine + Oxygen + H2O <=> 4-Aminobutyraldehyde + Ammonia + Hydrogen peroxide

Compounds:
- H2O (C00001, H2O)
- Oxygen (C00007, O2)
- Ammonia (C00014, NH3)
- Hydrogen peroxide (C00027, H2O2)
- Putrescine (C00134, C4H12N2)
- 4-Aminobutyraldehyde (C00555, C4H9NO)

Substrate-product pairs:
- Putrescine / 4-Aminobutyraldehyde (RC00062)
- Oxygen / Hydrogen peroxide (RC02755)

Pathways:
- Arginine and proline metabolism (map00330)
- Metabolic pathways (map01100)

Name of this reaction: putrescine:oxygen oxidoreductase (deaminating)
KEGG reaction R01151

Enzymes:
- putrescine oxidase (EC 1.4.3.10)
- diamine oxidase (EC 1.4.3.22)

Orthologs:
- putrescine oxidase (puo, K03343)
- diamine oxidase (AOC1, ABP1, K11182): human AOC1

Cross-references:
- RHEA: 18276
